Complex: Atxn1-Rora-Yap complex
Species: Mus musculus
Database: CORUM
Synonyms: RORalpha\u2013Yap\u2013Atxn1 complex
Functions: transcription coactivator activity
Purification: pull down
Reference: PMID 29192206

Subunits (3):
- Rora (RAR-related orphan receptor alpha): Nuclear receptor ROR-alpha
- Atxn1 (ataxin 1): Ataxin-1
- Yap1 (yes-associated protein 1): Transcriptional coactivator YAP1
